Cell junction
Organism: Homo sapiens
Source: UniProt location, location

Members (383):
ABI2, ACTN1, ACTN4, ADA, ADAM10, ADAM15, ADGRB1, ADGRL3, AFDN, AHI1, AJAP1, AJM1, AJUBA, AMBRA1, AMOT, AMOTL1, AMOTL2, ANO7, APBB1IP, APC, APOLD1, ARHGAP17, ARHGAP21, ARHGAP24, ARHGAP31, ARHGEF2, ARHGEF7, ARVCF, ASH1L, ATAT1, ATN1, AVIL, BAIAP2L2, BBLN, BCAR1, BCAR3, CADM3, CAMSAP3, CASS4, CCDC85A, CCDC85B, CCDC85C, CCDC88C, CCN3, CD2AP, CD53, CD99L2, CDC42BPB, CDH1, CDH2
CDH5, CDHR2, CEACAM1, CGN, CGNL1, CLCA2, CLDN1, CLDN10, CLDN11, CLDN12, CLDN14, CLDN15, CLDN16, CLDN17, CLDN18, CLDN19, CLDN2, CLDN20, CLDN22, CLDN23, CLDN24, CLDN25, CLDN3, CLDN34, CLDN4, CLDN5, CLDN6, CLDN7, CLDN8, CLDN9, CLDND1, CLIC4, CLMP, CNTNAP1, CNTNAP2, COL17A1, CPNE3, CRB2, CRB3, CTNNA1, CTNNA2, CTNNA3, CTNNB1, CTNND1, CTNND2, CTTN, CXADR, CXCR4, CYTH1, CYTH2
CYTH3, DBN1, DIXDC1, DLC1, DLG1, DLG5, DLL1, DNM2, DNMBP, DSC1, DSC2, DSC3, DSG1, DSG2, DSG3, DSG4, DSP, DSTYK, DUOX2, ECT2, EFNB2, EHD4, ENAH, EPB41L3, EPB41L4B, EPB41L5, EPCAM, EPHA2, EPHA4, EPPK1, ERBIN, ESAM, EVPL, F11R, FAM107A, FAT2, FBF1, FBLIM1, FBP2, FCHSD2, FER, FERMT1, FERMT2, FES, FLII, FLRT1, FLRT2, FLRT3, FMN1, FOCAD
FRMD4A, FRMD4B, FRMD5, FRMPD2, FSCN1, FYB1, GAK, GIT1, GJA1, GJA10, GJA3, GJA4, GJA5, GJA8, GJA9, GJB1, GJB2, GJB3, GJB4, GJB5, GJB6, GJB7, GJC1, GJC2, GJC3, GJD2, GJD3, GJD4, GRB7, HAVCR2, HEG1, HMCN1, IGSF5, ILDR1, ILDR2, ILK, ITGA5, ITGAV, ITGB1, ITGB3, ITGB4, ITGB6, JAM2, JAM3, JAML, JCAD, JUP, KAZN, KCNA1, KCNA2
KCND2, KDF1, KDR, KIFC3, KLHL24, KRIT1, LCP1, LIMA1, LIMD1, LIMS1, LIMS2, LIN7A, LIN7B, LIN7C, LPP, LPXN, LSR, LUZP1, MAGI1, MAGI3, MAPK1, MAPK15, MAPK3, MARVELD2, MARVELD3, MICALL2, MIP, MISP, MPDZ, MPP3, MPP7, MTDH, MXRA8, MYO1E, MYZAP, NECTIN1, NECTIN3, NECTIN4, NEDD9, NEXN, NFASC, NHS, NIBAN2, NOX4, NPHP1, NPHP4, OCLN, PACSIN2, PAK1, PALLD
PALS1, PANX3, PARD3, PARD3B, PARD6A, PARD6B, PARD6G, PARVA, PARVB, PARVG, PATJ, PCDH1, PCDH12, PDCD6IP, PDPK1, PDZD11, PEAK1, PERP, PGM5, PIP5K1C, PKN2, PKP1, PKP2, PKP3, PKP4, PLEC, PLEKHA7, PLEKHG4B, PLEKHG5, PLXDC1, PNN, POF1B, POPDC1, PPL, PPP1R9B, PRAG1, PRIMA1, PRKCZ, PRUNE1, PTK2, PTK2B, PTK7, PTPN12, PTPRA, PTPRJ, PTPRK, PTPRU, PXN, RAB13, RAI14
RAP1A, RAP1B, RAPGEF2, RHOU, RIGI, RPGRIP1L, SAPCD2, SCN5A, SCRIB, SDCBP, SDCCAG8, SH3BP1, SH3KBP1, SHC1, SHROOM2, SHROOM3, SIGMAR1, SLC3A2, SLC6A4, SLC8A3, SLC9A5, SNTA1, SNTB1, SNTB2, SORBS1, SORBS2, SORBS3, SPECC1L, SRC, SSH2, SSX2IP, STARD8, SYMPK, SYNM, SYNPO, SYNPO2, TBC1D2, TBCD, TCHP, TEK, TES, TGFB1I1, TGFBR1, THSD1, TIAM1, TJAP1, TJP1, TJP2, TJP3, TLN1
TLN2, TMEM114, TMEM204, TMEM47, TNK2, TNS1, TNS2, TNS3, TNS4, TRAF4, TRIM15, TRIP6, TRPV4, TSPAN33, UBN1, USP53, VAPA, VASP, VCL, VEZT, WASF1, WDR1, WNK4, WTIP, WWP1, WWTR1, XIRP1, XIRP2, YAP1, YES1, ZFYVE21, ZNF185, ZYX